# pyrrole-2-carboxylate carboxy-lyase
KEGG reaction R09794

## Equation
Pyrrole-2-carboxylate <=> Pyrrole + CO2

## Compounds
  CO2 (C00011, CO2)
  Pyrrole-2-carboxylate (C05942, C5H5NO2)
  Pyrrole (C19907, C4H5N)

## Substrate-product pairs
  Pyrrole-2-carboxylate / Pyrrole (RC02657)

## Enzymes
  pyrrole-2-carboxylate decarboxylase (EC 4.1.1.93)

## Cross-references
  RHEA: 31378
